Pathway figure: Control of Neuropeptide Expression by Parallel Activity-dependent Pathways in Caenorhabditis elegans
Paper: Control of Neuropeptide Expression by Parallel Activity-dependent Pathways in Caenorhabditis elegans. Teresa Rojo Romanos, et al. Sci Rep. 2017;7:38734. PMC5282578, Figure 5
Candidate Caenorhabditis elegans genes, from OCR of the figure and alias matching: kin-2, gcy-9, tax-2, pde-1

Caption: Schematic representation of the proposed model of regulation of flp-19::GFP expression in BAG neurons. The GCY-9 receptor binds CO2 converting GTP into cGMP. cGMP triggers opening of the cyclic nucleotide-gated TAX-2/TAX-4 cation channels, allowing Ca2+ to enter the neuron, leading to regulation of an unknown transcription factor (TF A) that positively regulates the expression of flp-19::GFP. PDE-1 reduces the levels of cGMP, opposing the action of GCY-9. In parallel, CRH-1 regulates the expression of flp-19::GFP by a signaling pathway involving the cAMP-dependent protein kinase KIN-2.
